EC 6.3.4.15: biotin-[biotin carboxyl-carrier protein] ligase (BRENDA) (part 1 of 4)
Reaction: ATP + biotin + [biotin carboxyl-carrier protein]-L-lysine = AMP + diphosphate + [biotin carboxyl-carrier protein]-N6-biotinyl-L-lysine
Class: Ligases > Forming carbon-nitrogen bonds > Other carbon-nitrogen ligases
Synonyms: More, HCS, Holocarboxylase synthetase, Synthetase, biotin-[acetyl coenzyme A carboxylase], Biotin-[acetyl-CoA carboxylase] synthetase, Biotin-[acetyl coenzyme A carboxylase] synthetase, Acetyl coenzyme A holocarboxylase synthetase, Acetyl CoA holocarboxylase synthetase, Biotin holoenzyme synthetase, Biotin:apocarboxylase ligase, Biotin--protein ligase, biotin protein ligase, BirA protein, BirA, bacterial BirA biotin ligase, biotin ligase, biotin-protein ligase, BPL, yBL, biotin acetyl-CoA carboxylase ligase, group I biotin protein ligase, STK_15250, holocarboxylase synthetase 1
BRENDA pathways: biotin biosynthesis
MetaCyc pathways: biotin-carboxyl carrier protein assembly
KEGG pathways: Biotin metabolism

Protein:
- Escherichia coli, Homo sapiens, Saccharomyces cerevisiae, Mycobacterium tuberculosis, Staphylococcus aureus, Magnetospirillum magneticum, Magnetospirillum magneticum AMB-1, Candida albicans, Candida albicans CBF562, Bacillus subtilis, Cutibacterium acnes, Giardia intestinalis, Leuconostoc mesenteroides, Methanocaldococcus jannaschii, Pyrococcus horikoshii, Trypanosoma cruzi, Sulfurisphaera tokodaii, Staphylococcus aureus ECT-2, Staphylococcus aureus ECT-R2, Escherichia coli AVB101, Arabidopsis thaliana, Bacillus subtilis 168, Francisella tularensis subsp. novicida [Barker 1981b, Landman 1996, de Boer 2003, Chapman-Smith 2001, Parthasarathy 2005, Choi-Rhee 2004, Streaker 2006, Chen 2007, Gralla 2008, Bennett 2008, Pendini 2008a, Maeda 2008, Pendini 2008b, Pendini 2008c, Slavoff 2008, Mize 2008, Lee 2010a, Zempleni 2009, Yokoi 2009, Lee 2010b, Wijeratne 2010, Maeda 2010, Purushothaman 2011, Sueda 2009, Sueda 2013]
- further papers [Li 2006, Soares da Costa 2012, Soares da Costa 2014, Li 2012, Pendini 2013, Chen 2013, Tieu 2014, Lu 2014, Wang 2015, Sam 2015, Feng 2015, Paparella 2017]
- biotin-deficient animals; Rattus norvegicus [Mishina 1980, Landman 1976]
- enzyme detected in wild type Saccharomaces cerevisiae not in a mutant defective in biotin-[acetyl-CoA-carboxylase] ligase; Saccharomyces cerevisiae [Mishina 1980]
- gene birA; Escherichia coli [Ng 2008, Slavoff 2008, Howarth 2008]
- holocarboxylase synthetase catalyzes the biotinylation of the four biotin-dependent carboxylases found in human, mitochondrial propionyl-CoA carboxylase, pyruvate carboxylase, beta-methylcrotonyl-CoA carboxylase, and cytosolic acetyl-CoA carboxylase; Homo sapiens [Dupuis 1996]
- strain OT3; Pyrococcus horikoshii, Pyrococcus horikoshii OT-3 [Bagautdinov 2005a, Bagautdinov 2005b, Bagautdinov 2007, Pendini 2008c, Bagautdinov 2008]
- three isozymes that differ at the N-terminus; Homo sapiens [Bailey 2010]
- wild type and mutant enzymes; Escherichia coli [Barker 1981a]
- A0A0H3KCT0; Staphylococcus aureus, Staphylococcus aureus Newman [Henke 2016]
- birA (I6YFP0); Mycobacterium tuberculosis, Mycobacterium tuberculosis H37Rv [Bockman 2015, Ma 2014]
- birA (O66837); Aquifex aeolicus [Tron 2009]
- birA (P06709); Escherichia coli, Escherichia coli K-12 [Pendini 2008c, Verhaegen 2002]
- birA (P0CI75); Bacillus subtilis, Bacillus subtilis 168 [Henke 2014]
- birA (P96884); Mycobacterium tuberculosis, Mycobacterium tuberculosis CDC 1551 [Gupta 2010, Purushothaman 2011, Bond 2017]
- birA (P96884) (gene Rv3279c); Mycobacterium tuberculosis [Gupta 2008]
- bpl (F9VNG7); Sulfurisphaera tokodaii, Sulfurisphaera tokodaii 7 [Sueda 2006, Li 2006]
- bpl (F9VNG7) (cf. EC 6.3.4.10); Sulfurisphaera tokodaii, Sulfurisphaera tokodaii DSM 16993 [Miyao 2015]
- Cgl0709 (Q8NSG6); Corynebacterium glutamicum, Corynebacterium glutamicum ATCC 13032 [Peters-Wendisch 2012]
- PF3D7_1026900 (C6S3D7); Plasmodium falciparum [Delli-Bovi 2010]
- PH0147 (O57883); Pyrococcus horikoshii [Daniels 2010]

Reaction and mechanism:
- ATP + biotin + [biotin carboxyl-carrier protein]-L-lysine = AMP + diphosphate + [biotin carboxyl-carrier protein]-N6-biotinyl-L-lysine (reaction mechanism involving Lys111, formation of a biotinyl-5'-AMP intermediate, active site structure, ligand binding to the active site loop, overview); Pyrococcus horikoshii [Bagautdinov 2005b]
- ATP + biotin + [biotin carboxyl-carrier protein]-L-lysine = AMP + diphosphate + [biotin carboxyl-carrier protein]-N6-biotinyl-L-lysine (reaction mechanism, the first step is the reversible formation of a biotinyl-5'-AMP intermediate followed by irreversible transfer of the biotinyl group to the protein); Escherichia coli [Choi-Rhee 2004]

Natural substrates and products:
- acetyl-CoA carboxylase-1 and -2 perform the essential role of converting acetyl CoA to malonyl CoA, the first committed step in fatty acid synthesis, required for membrane biogenesis. The enzyme exists either as catalytic homodimers or associated with more highly active filamentous fibres. Development of an assay method using apo-pyruvate carboxylase partially purified from the livers of biotin-deficient rats for detection of biotin in fibroblast samples from healthy persons and patients with multiple carboxylase deficiency; Homo sapiens [Pendini 2008c]
- also functions to repress the biotin biosynthetic operon and synthesizes its own corepressor, biotinyl-5'-AMP, the catalytic intermediate of the biotinylation reaction, catalyzes key reactions in essential metabolic processes, essential for survival; Escherichia coli [Chapman-Smith 2001]
- although mammals have multiple biotin-dependent enzymes there is only a single gene encoding holocarboxylase synthetase, HCS, responsible for all cellular biotinylation. The enzyme catalyzes the reactions of EC 6.3.4.10, EC 6.3.4.11, and EC 6.3.4.15, overview; Homo sapiens [Bailey 2010]
- biotin-dependent acetyl-CoA carboxylases/transcarboxylases are a class of enzymes that, in addition to fatty-acid biosynthesis, are important for gluconeogenesis as well as propionate catabolism; Mycobacterium tuberculosis [Gupta 2008]
- evidence for a direct role of the biotin-[acetyl-CoA-carboxylase] ligase in repression of the biotin operon in Escherichia coli; Escherichia coli [Barker 1981b]
- holocarboxylase synthetase catalyzes the attachment of biotin to the epsilon-amino group of a specific lysine residue in apocarboxylases, biotinylation of biotin-dependent carboxylases requires ATP and proceeds in the following two steps; Homo sapiens [Zempleni 2009]
- the enzyme catalyzes the reactions of EC 6.3.4.10, EC 6.3.4.11, and EC 6.3.4.15, overview; Homo sapiens [Yokoi 2009]
- ATP + biotin + apo-[acetyl-CoA carboxylase 1] -> AMP + diphosphate + acetyl-CoA carboxylase 1 (cytoplasmic acetyl-CoA carboxylase isozyme); Homo sapiens [Zempleni 2009, Wijeratne 2010]
- ATP + biotin + apo-[acetyl-CoA carboxylase 2] -> AMP + diphosphate + acetyl-CoA carboxylase 2 (mitochondrial acetyl-CoA carboxylase isozyme); Homo sapiens [Zempleni 2009, Wijeratne 2010]
- ATP + biotin + apo-[acetyl-CoA carboxylase] -> AMP + diphosphate + acetyl-CoA carboxylase; Homo sapiens, Aquifex aeolicus [Bailey 2010, Tron 2009]
- ATP + biotin + apo-[acetyl-CoA:carbon-dioxide ligase (ADP-forming)] -> AMP + diphosphate + [acetyl-CoA:carbon-dioxide ligase (ADP-forming)]; Mycobacterium tuberculosis, Staphylococcus aureus, Magnetospirillum magneticum, Magnetospirillum magneticum AMB-1, Pyrococcus horikoshii, Pyrococcus horikoshii OT-3, Bacillus subtilis, Escherichia coli, Homo sapiens, Saccharomyces cerevisiae, Giardia intestinalis, Leuconostoc mesenteroides, Trypanosoma cruzi, Methanocaldococcus jannaschii, Cutibacterium acnes, Staphylococcus aureus ECT-2, Staphylococcus aureus ECT-R2, Arabidopsis thaliana [Gupta 2008, Pendini 2008a, Maeda 2008, Pendini 2008c, Slavoff 2008, Bagautdinov 2008, Howarth 2008, Mize 2008, Soares da Costa 2012, Soares da Costa 2014, Pendini 2013, Chen 2013]
- ATP + biotin + apo-[acetyl-CoA:carbon-dioxide ligase (ADP-forming)] -> AMP + diphosphate + [acetyl-CoA:carbon-dioxide ligase (ADP-forming)] (BPL is an essential enzyme responsible for the activation of biotin-dependent enzymes through the covalent attachment of biotin); Candida albicans, Candida albicans CBF562 [Pendini 2008b]
- ATP + biotin + apo-[acetyl-CoA:carbon-dioxide ligase (ADP-forming)] -> AMP + diphosphate + [acetyl-CoA:carbon-dioxide ligase (ADP-forming)] (activation by biotinylation, HCS is the enzyme responsible for specifically attaching biotin onto the mammalian biotin domains. Biotinylation is catalysed through a two-step reaction where biotin is first activated to biotinyl-5'-AMP in an ATP-dependent manner, the biotin is then transferred onto the epsilon-amino group of a specific target lysine residue. All biotin-dependent enzymes utilise the enzyme-bound biotin group for the transfer of CO2 between metabolites); Homo sapiens [Pendini 2008c]
- ATP + biotin + apo-[acetyl-CoA:carbon-dioxide ligase (ADP-forming)] -> AMP + diphosphate + [acetyl-CoA:carbon-dioxide ligase (ADP-forming)] (all biotin-dependent enzymes utilise the enzyme-bound biotin group for the transfer of CO2 between metabolites); Saccharomyces cerevisiae [Pendini 2008c]
- ATP + biotin + apo-[acetyl-CoA:carbon-dioxide ligase (ADP-forming)] -> AMP + diphosphate + [acetyl-CoA:carbon-dioxide ligase (ADP-forming)] (biotin protein ligase, BPL required to complete acetyl-CoA carboxylase's capability for fatty acid biosynthesis); Escherichia coli [Ng 2008]
- ATP + biotin + apo-[acetyl-CoA:carbon-dioxide ligase (ADP-forming)] -> AMP + diphosphate + [acetyl-CoA:carbon-dioxide ligase (ADP-forming)] (overall reaction, BPL catalyses transfer of biotin to an epsilon-amino group of a specific lysine residue, which is usually the 35th amino acid from C-terminal of apoBCCP and converts it to active holoBCCP which promotes fatty acid initiation and elongation); Mycobacterium tuberculosis [Bennett 2008]
- ATP + biotin + apo-[acetyl-CoA:carbon-dioxide ligase (ADP-forming)] -> AMP + diphosphate + [acetyl-CoA:carbon-dioxide ligase (ADP-forming)] (the holo-enzyme is a multienzyme complex, in which biotin is bound to the biotin carboxyl carrier protein, binding structure, overview. All biotin-dependent enzymes utilise the enzyme-bound biotin group for the transfer of CO2 between metabolites); Escherichia coli [Pendini 2008c]
- ATP + biotin + apocarboxylase -> AMP + diphosphate + holocarboxylase; Homo sapiens [Lee 2010b]
- avitag-tagged maltose-binding protein + biotin + ATP -> maltose-binding protein-avitag-biotin + AMP + diphosphate (recombinant Saccharomyces cerevisiae cells); Escherichia coli [Parthasarathy 2005]
- avitagged BirA + biotin + ATP -> BirA-avitag-biotin + AMP + diphosphate (recombinant Saccharomyces cerevisiae cells); Escherichia coli [Parthasarathy 2005]
- biotin + ATP -> biotinyl-5'-AMP + diphosphate (first half-reaction of BPL); Mycobacterium tuberculosis [Bennett 2008]
- biotinyl-5'-AMP + apocarboxylase -> holocarboxylase + AMP (second half-reaction of BPL, the apocarboxylase is the biotin-carboxyl-carrier protein, which is carboxylated after biotin binding by the biotin carboxylase, BCCP, EC 6.3.4.14); Mycobacterium tuberculosis [Bennett 2008]

Substrates and products:
- Escherichia coli enzyme undergoes self-biotinylation; Escherichia coli [Purushothaman 2011]
- SH2 domain-based tyrosine kinase assay using biotin ligase modified with a terbium(III) complex. An SH2 domain from lymphocyte-specific tyrosine kinase is genetically fused to a truncated biotin carboxyl carrier protein, and the resulting fusion protein is labeled through biotinylation with biotin protein ligase carrying multiple copies of a luminescent Tb3+ complex. The labeled SH2 fusion proteins are employed to detect a phosphorylated peptide immobilized on the surface of the microtiter plate, where the phosphorylated peptide is produced by phosphorylation to the substrate peptide by Src tyrosine kinase. The assay allows for a reliable determination of the activity of Src kinase lower than 10 ng/mL; Sulfurisphaera tokodaii [Sueda 2013]
- biotin protein ligase from Staphylococcus aureus catalyses the biotinylation of acetyl-CoA carboxylase and pyruvate carboxylase; Staphylococcus aureus [Pendini 2008a]
- biotin protein ligase is a bifunctional protein, possessing both biotin ligase and transcription repressor activities; Staphylococcus aureus, Staphylococcus aureus ECT-R2 [Pendini 2013]
- does not use yeast acceptor peptide as a substrate; Escherichia coli [Chen 2007]
- enzyme is not able to biotinylate Schatz' minimal peptide GLNDIFEAQKIEWH; Mycobacterium tuberculosis [Purushothaman 2011]
- mammalian cell surface proteins tagged with a 15-amino acid peptide, i.e. the AP-tag, are specifically biotinylated by Escherichia coli biotin ligase BirA, whereas endogenous proteins are not modified, overview. BirA labels the AP-tag specifically in different cellular compartments: at the cell surface, in the endoplasmic reticulum, in the cytosol, and in the nucleus. BirA labeling may also be used in living animals, for example in a transgenic mouse expressing cytosolic BirA, overview; Escherichia coli [Howarth 2008]
- no activity with protein p67; Giardia intestinalis [Slavoff 2008]
- protein-protein interaction between BPL and biotin-dependent enzymes is highly conserved. substrate recognition by BPLs occurs through conserved structural cues that govern the specificity of biotinylation, molecular modelling, overview. The region between Leu166 and Arg290 of BPL is required for catalysis. Development of an assay method using apo-pyruvate carboxylase partially purified from the livers of biotin-deficient rats for detection of biotin in samples from healthy persons and patients with multiple carboxylase deficiency; Homo sapiens [Pendini 2008c]
- structural features influencing the reaction mechanism, overview; Pyrococcus horikoshii, Pyrococcus horikoshii OT-3 [Bagautdinov 2008]
- substrate specificities of wild-type enzyme and of mutant R118G, the first biotinylates only a single protein substrate, while the mutant shows a wider substrate spectrum; Escherichia coli [Choi-Rhee 2004]
- the 4'-hydroxyazobenzene-2-carboxylic acid dye assay can be used to quantify biotin; Homo sapiens [Zempleni 2009]
- the N-terminal domain of hHCS recognizes the charged region of biotin acceptor protein, distinctly from the recognition by the catalytic domain; Homo sapiens [Lee 2010b]
- the enzyme site-specifically biotinylates proteins via a biotin acceptor peptide tag; Escherichia coli [Parthasarathy 2005]
- (4S)-4-(hept-6-yn-1-yl)tetrahydro-1H-thieno[3,4-d]imidazol-2(3H)-one + 9-(4-azidobutyl)-9H-purin-6-amine -> (4S)-4-(5-[1-[4-(6-amino-9H-purin-9-yl)butyl]-1H-1,2,3-triazol-4-yl]pentyl)tetrahydro-1H-thieno[3,4-d]imidazol-2(3H)-one (i.e. reaction of acetylene derivative of biotin and an azide-functionalized adenine); Staphylococcus aureus [Paparella 2017]
- (4S)-4-(hept-6-yn-1-yl)tetrahydro-1H-thieno[3,4-d]imidazol-2(3H)-one + N-(3-azidopropyl)-7-nitro-2,1,3-benzoxadiazol-4-amine -> (4S)-4-[5-(1-[3-[(7-nitro-2,1,3-benzoxadiazol-4-yl)amino]propyl]-1H-1,2,3-triazol-4-yl)pentyl]tetrahydro-1H-thieno[3,4-d]imidazol-2(3H)-one (i.e. reaction of acetylene derivative of biotin and an azide-functionalied analogue of the fluorophore nitrobenzofurazan); Staphylococcus aureus [Paparella 2017]
- ATP + biotin + [biotin carboxyl-carrier protein]-L-lysine -> AMP + diphosphate + [biotin carboxyl-carrier protein]-N6-biotinyl-L-lysine (ATP in form of MgATP2-); Escherichia coli [Chapman-Smith 2001]
- ATP + biotin + [Escherichia coli apo-biotin-carboxyl-carrier-protein mutant M136S]-L-lysine -> AMP + diphosphate + [Escherichia coli biotin-carboxyl-carrier-protein mutant M136S]-biotinyl-L-lysine (biotin carboxyl carrier protein (BCCP) is one subunit or domain of biotin-dependent enzymes. Biotin carboxyl carrier protein becomes an active substrate for carboxylation and carboxyl transfer, after biotinylation of its canonical lysine residue by biotin protein ligase (BPL). BCCP carries a characteristic local sequence surrounding the canonical lysine residue, typically -M-K-M-. Sulfolobus tokodaii is unique in that its biotin carboxyl carrier protein has serine replaced for the methionine C-terminal to the lysine. This biotin carboxyl carrier protein is biotinylated by its own biotin protein ligase, but not by Escherichia coli biotin protein ligase. Likewise, Escherichia coli biotin carboxyl carrier protein is not biotinylated by Sulfolobus tokodaii biotin protein ligase); Escherichia coli [Li 2006]
- ATP + biotin + [Escherichia coli apo-biotin-carboxyl-carrier-protein]-L-lysine -> AMP + diphosphate + [Escherichia coli biotin-carboxyl-carrier-protein]-biotinyl-L-lysine (biotin carboxyl carrier protein (BCCP) is one subunit or domain of biotin-dependent enzymes. Biotin carboxyl carrier protein becomes an active substrate for carboxylation and carboxyl transfer, after biotinylation of its canonical lysine residue by biotin protein ligase (BPL). BCCP carries a characteristic local sequence surrounding the canonical lysine residue, typically -M-K-M-. Sulfolobus tokodaii is unique in that its biotin carboxyl carrier protein has serine replaced for the methionine C-terminal to the lysine. This biotin carboxyl carrier protein is biotinylated by its own biotin protein ligase, but not by Escherichia coli biotin protein ligase. Likewise, Escherichia coli biotin carboxyl carrier protein is not biotinylated by Sulfolobus tokodaii biotin protein ligase); Escherichia coli [Li 2006]
- ATP + biotin + [Sulfolobus tokodaii apo-biotin-carboxyl-carrier-protein mutant S136M]-lysine -> AMP + diphosphate + [Sulfolobus tokodaii biotin-carboxyl-carrier-protein mutant S136M]-biotinyllysine (biotin carboxyl carrier protein (BCCP) is one subunit or domain of biotin-dependent enzymes. BCCP becomes an active substrate for carboxylation and carboxyl transfer, after biotinylation of its canonical lysine residue by biotin protein ligase (BPL). BCCP carries a characteristic local sequence surrounding the canonical lysine residue, typically -M-K-M-. Sulfolobus tokodaii is unique in that its biotin carboxyl carrier protein has serine replaced for the methionine C-terminal to the lysine. This biotin carboxyl carrier protein is biotinylated by its own biotin protein ligase, but not by Escherichia coli biotin protein ligase. Likewise, Escherichia coli biotin carboxyl carrier protein is not biotinylated by Sulfolobus tokodaii biotin protein ligase); Sulfurisphaera tokodaii, Sulfurisphaera tokodaii 7 [Li 2006]
- ATP + biotin + [Sulfolobus tokodaii apo-biotin-carboxyl-carrier-protein mutant S136M]-lysine -> AMP + diphosphate + [Sulfolobus tokodaii biotin-carboxyl-carrier-protein mutant S136M]-biotinyllysine (the enzyme from Sulfolobus tokodaii cannot use wild-type biotin carboxyl carrier protein from Escherichia coli as a substrate); Sulfurisphaera tokodaii, Sulfurisphaera tokodaii 7 [Sueda 2006]
- ATP + biotin + [Sulfolobus tokodaii apo-biotin-carboxyl-carrier-protein]-lysine -> AMP + diphosphate + [Sulfolobus tokodaii biotin-carboxyl-carrier-protein]-biotinyllysine (biotin carboxyl carrier protein (BCCP) is one subunit or domain of biotin-dependent enzymes. BCCP becomes an active substrate for carboxylation and carboxyl transfer, after biotinylation of its canonical lysine residue by biotin protein ligase (BPL). BCCP carries a characteristic local sequence surrounding the canonical lysine residue, typically -M-K-M-. Sulfolobus tokodaii is unique in that its biotin carboxyl carrier protein has serine replaced for the methionine C-terminal to the lysine. This biotin carboxyl carrier protein is biotinylated by its own biotin protein ligase, but not by Escherichia coli biotin protein ligase. Likewise, Escherichia coli biotin carboxyl carrier protein is not biotinylated by Sulfolobus tokodaii biotin protein ligase); Sulfurisphaera tokodaii, Sulfurisphaera tokodaii 7 [Li 2006]
- ATP + biotin + [Sulfolobus tokodaii apo-biotin-carboxyl-carrier-protein]-lysine -> AMP + diphosphate + [Sulfolobus tokodaii biotin-carboxyl-carrier-protein]-biotinyllysine (the enzyme from Sulfolobus tokodaii cannot use wild-type biotin carboxyl carrier protein from Escherichia coli as a substrate); Sulfurisphaera tokodaii, Sulfurisphaera tokodaii 7 [Sueda 2006]
- ATP + biotin + AccB-86 -> AMP + diphosphate + biotinylated AccB-86 (AccB, i.e. acetyl-CoA carboxylase biotin carboxyl carrier protein biotin attachment domain); Bacillus subtilis, Bacillus subtilis 168 [Henke 2014]
- ATP + biotin + apo-[acetyl CoA carboxylase] -> AMP + diphosphate + acetyl CoA carboxylase (no coupling is observed in ATP and biotin binding to the BPL); Pyrococcus horikoshii [Daniels 2010]
- ATP + biotin + apo-[acetyl-CoA carbon-dioxide ligase] -> AMP + diphosphate + [acetyl-CoA:carbon-dioxide ligase]; Mycobacterium tuberculosis, Mycobacterium tuberculosis H37Rv [Ma 2014]
- ATP + biotin + apo-[acetyl-CoA carboxylase 2] -> AMP + diphosphate + acetyl-CoA carboxylase 2 (i.e. ACC2, substrate is the recombinantly expressed His-tagged biotinoyl domain, ACC75, of ACC2, comprising residues 891-965. hHCS recognizes the MKM motif, NMR binding study, binding pattern, overview); Homo sapiens [Lee 2010a]
- ATP + biotin + apo-[acetyl-CoA carboxylase 2] -> AMP + diphosphate + acetyl-CoA carboxylase 2 (i.e. ACC2, substrate is the recombinantly expressed His-tagged biotinoyl domain, ACC75, of ACC2. The apo-biotinoyl domain is biotinylated at Lys929 to form the holoprotein); Homo sapiens [Lee 2010b]
- ATP + biotin + apo-[acetyl-CoA carboxylase] -> AMP + diphosphate + acetyl-CoA carboxylase (biotin binding structure with importance of arginine 40 in the glycine-rich motif in the specificity of the biotinylation reaction. The Arg40 residue from the conserved GXGRXG motif interacts with the carboxyl group of biotin and stabilizes the alpha- and beta-phosphates of the nucleotide, overview. Presence of biotin is not required for ATP binding to the wild-type enzyme in the absence of Mg2+, the binding of biotin and ATP occurs via a random but cooperative process); Aquifex aeolicus [Tron 2009]
- ATP + biotin + apo-[acetyl-CoA:carbon-dioxide ligase (ADP-forming)] -> AMP + diphosphate + [acetyl-CoA:carbon-dioxide ligase (ADP-forming)]; Homo sapiens, Escherichia coli, Rattus norvegicus, Saccharomyces cerevisiae [Dupuis 1996, Barker 1981a, Barker 1981b, Mishina 1980, Landman 1976, Streaker 2006, Chen 2007, Ng 2008, Pendini 2008c]
- ATP + biotin + apo-[acetyl-CoA:carbon-dioxide ligase (ADP-forming)] -> AMP + diphosphate + [acetyl-CoA:carbon-dioxide ligase (ADP-forming)] (activation by biotinylation. The biotinylated lysine itself is located in a hairpin turn between beta-strands 4 and 5 in the centre of the polypeptide, present in a Met-Lys-Met motif that is essentially invariant in all biotin domains. HCS may well contain proofreading activity to select appropriate substrates); Homo sapiens [Pendini 2008c]

References:
[Dupuis 1996] Dupuis, L.; Leon-del Rio, A.; Leclerc, D.; Campeau, E.; Sweetman, L.; Saudubray, J.M.; Herman, G.; Gibson, K.M.; Gravel, R.A. Clustering of mutations in the biotin-binding region of holocarboxylase synthetase in biotin-responsive multiple carboxylase deficiency (1996), Hum. Mol. Genet., 5, 1011-1016.
[Barker 1981a] Barker, D.F.; Campbell, A.M. The birA gene of Escherichia coli encodes a biotin holoenzyme synthetase (1981), J. Mol. Biol., 146, 451-467.
[Barker 1981b] Barker, D.F.; Campbell, A.M. Genetic and biochemical characterization of the birA gene and its product: evidence for a direct role of biotin holoenzyme synthetase in repression of the biotin operon in Escherichia coli (1981), J. Mol. Biol., 146, 469-492.
[Mishina 1980] Mishina, M.; Roggenkamp, R.; Schweizer, E. Yeast mutants defective in acetyl-coenzyme A carboxylase and biotin:apocarboxylase ligase (1980), Eur. J. Biochem., 111, 79-87.
[Landman 1976] Landman, A.D.; Desjardins, P.R.; Dakshinamurti, K. A simple assay for acetyl-CoA holocarboxylase synthetase (1976), Can. J. Biochem., 54, 813-815.
[Landman 1996] Landman, A.D.; Dakshinamurti, K. Enzymatic diagnosis of holocarboxylase synthetase deficiency using apo-carboxyl carrier protein as a substrate (1996), Clin. Chim. Acta, 251, 41-52.
[de Boer 2003] de Boer, E.; Rodriguez, P.; Bonte, E.; Krijgsveld, J.; Katsantoni, E.; Heck, A.; Grosveld, F.; Strouboulis, J. Efficient biotinylation and single-step purification of tagged transcription factors in mammalian cells and transgenic mice (2003), Proc. Natl. Acad. Sci. USA, 100, 7480-7485.
[Chapman-Smith 2001] Chapman-Smith, A.; Mulhern, T.D.; Whelan, F.; Cronan, J.E., Jr.; Wallace, J.C. The C-terminal domain of biotin protein ligase from E. coli is required for catalytic activity (2001), Protein Sci., 10, 2608-2617.
[Bagautdinov 2005a] Bagautdinov, B.; Kuroishi, C.; Sugahara, M.; Kunishima, N. Purification, crystallization and preliminary crystallographic analysis of the biotin-protein ligase from Pyrococcus horikoshii OT3 (2005), Acta Crystallogr. Sect. F, 61, 193-195.
[Parthasarathy 2005] Parthasarathy, R.; Bajaj, J.; Boder, E.T. An immobilized biotin ligase: surface display of Escherichia coli BirA on Saccharomyces cerevisiae (2005), Biotechnol. Prog., 21, 1627-1631.
[Bagautdinov 2005b] Bagautdinov, B.; Kuroishi, C.; Sugahara, M.; Kunishima, N. Crystal structures of biotin protein ligase from Pyrococcus horikoshii OT3 and its complexes: structural basis of biotin activation (2005), J. Mol. Biol., 353, 322-333.
[Choi-Rhee 2004] Choi-Rhee, E.; Schulman, H.; Cronan, J.E. Promiscuous protein biotinylation by Escherichia coli biotin protein ligase (2004), Protein Sci., 13, 3043-3050.
[Bagautdinov 2007] Bagautdinov, B.; Matsuura, Y.; Bagautdinova, S.; Kunishima, N. Crystallization and preliminary X-ray crystallographic studies of the biotin carboxyl carrier protein and biotin protein ligase complex from Pyrococcus horikoshii OT3 (2007), Acta Crystallogr. Sect. F, 63, 334-337.
[Sueda 2006] Sueda, S.; Li, Y.Q.; Kondo, H.; Kawarabayasi, Y. Substrate specificity of archaeon Sulfolobus tokodaii biotin protein ligase (2006), Biochem. Biophys. Res. Commun., 344, 155-159.
[Streaker 2006] Streaker, E.D.; Beckett, D. The biotin regulatory system: kinetic control of a transcriptional switch (2006), Biochemistry, 45, 6417-6425.
[Chen 2007] Chen, I.; Choi, Y.A.; Ting, A.Y. Phage display evolution of a peptide substrate for yeast biotin ligase and application to two-color quantum dot labeling of cell surface proteins (2007), J. Am. Chem. Soc., 129, 6619-6625.
[Gralla 2008] Gralla, M.; Camporeale, G.; Zempleni, J. Holocarboxylase synthetase regulates expression of biotin transporters by chromatin remodeling events at the SMVT locus (2008), J. Nutr. Biochem., 19, 400-408.
[Bennett 2008] Bennett, C.B.; Westmoreland, T.J.; Verrier, C.S.; Blanchette, C.A.; Sabin, T.L.; Phatnani, H.P.; Mishina, Y.V.; Huper, G.; Selim, A.L.; Madison, E.R.; Bailey, D.D.; Falae, A.I.; Galli, A.; Olson, J.A.; Greenleaf, A.L.; Marks, J.R. Yeast screens identify the RNA polymerase II CTD and SPT5 as relevant targets of BRCA1 interaction (2008), PLoS ONE, 3, e1448.
[Gupta 2008] Gupta, V.; Gupta, R.K.; Khare, G.; Surolia, A.; Salunke, D.M.; Tyagi, A.K. Crystallization and preliminary X-ray diffraction analysis of biotin acetyl-CoA carboxylase ligase (BirA) from Mycobacterium tuberculosis (2008), Acta Crystallogr. Sect. F, 64, 524-527.
[Pendini 2008a] Pendini, N.R.; Polyak, S.W.; Booker, G.W.; Wallace, J.C.; Wilce, M.C. Purification, crystallization and preliminary crystallographic analysis of biotin protein ligase from Staphylococcus aureus (2008), Acta Crystallogr. Sect. F, F64, 520-523.
[Ng 2008] Ng, B.; Polyak, S.W.; Bird, D.; Bailey, L.; Wallace, J.C.; Booker, G.W. Escherichia coli biotin protein ligase: characterization and development of a high-throughput assay (2008), Anal. Biochem., 376, 131-136.
[Maeda 2008] Maeda, Y.; Yoshino, T.; Takahashi, M.; Ginya, H.; Asahina, J.; Tajima, H.; Matsunaga, T. Noncovalent immobilization of streptavidin on in vitro- and in vivo-biotinylated bacterial magnetic particles (2008), Appl. Environ. Microbiol., 74, 5139-5145.
[Pendini 2008b] Pendini, N.R.; Bailey, L.M.; Booker, G.W.; Wilce, M.C.; Wallace, J.C.; Polyak, S.W. Biotin protein ligase from Candida albicans: expression, purification and development of a novel assay (2008), Arch. Biochem. Biophys., 479, 163-169.
[Pendini 2008c] Pendini, N.R.; Bailey, L.M.; Booker, G.W.; Wilce, M.C.; Wallace, J.C.; Polyak, S.W. Microbial biotin protein ligases aid in understanding holocarboxylase synthetase deficiency (2008), Biochim. Biophys. Acta, 1784, 973-982.
[Slavoff 2008] Slavoff, S.A.; Chen, I.; Choi, Y.; Ting, A.Y. Expanding the substrate tolerance of biotin ligase through exploration of enzymes from diverse species (2008), J. Am. Chem. Soc., 130, 1160-1162.
[Bagautdinov 2008] Bagautdinov, B.; Matsuura, Y.; Bagautdinova, S.; Kunishima, N. Protein biotinylation visualized by a complex structure of biotin protein ligase with a substrate (2008), J. Biol. Chem., 283, 14739-14750.
[Howarth 2008] Howarth, M.; Ting, A.Y. Imaging proteins in live mammalian cells with biotin ligase and monovalent streptavidin (2008), Nat. Protoc., 3, 534-545.
[Mize 2008] Mize, G.J.; Harris, J.E.; Takayama, T.K.; Kulman, J.D. Regulated expression of active biotinylated G-protein coupled receptors in mammalian cells (2008), Protein Expr. Purif., 57, 280-289.
[Verhaegen 2002] Verhaegen, M.; Christopoulos, T. Recombinant Gaussia luciferase: Overexpression, purification, and analytical application of a bioluminescent reporter for DNA hybridization (2002), Anal. Chem., 74, 4378-4385.
[Bailey 2010] Bailey, L.M.; Wallace, J.C.; Polyak, S.W. Holocarboxylase synthetase: correlation of protein localisation with biological function (2010), Arch. Biochem. Biophys., 496, 45-52.
[Lee 2010a] Lee, C.K.; Cheong, C.; Jeon, Y.H. Substrate recognition characteristics of human holocarboxylase synthetase for biotin ligation (2010), Biochem. Biophys. Res. Commun., 391, 455-460.
[Zempleni 2009] Zempleni, J.; Wijeratne, S.S.; Hassan, Y.I. Biotin (2009), Biofactors, 35, 36-46.
[Yokoi 2009] Yokoi, K.; Ito, T.; Maeda, Y.; Nakajima, Y.; Kurono, Y.; Sugiyama, N.; Togari, H. A case of holocarboxylase synthetase deficiency with insufficient response to prenatal biotin therapy (2009), Brain Dev., 31, 775-778.
[Lee 2010b] Lee, C.K.; Cheong, C.; Jeon, Y.H. The N-terminal domain of human holocarboxylase synthetase facilitates biotinylation via direct interaction with the substrate protein (2010), FEBS Lett., 584, 675-680.
[Tron 2009] Tron, C.M.; McNae, I.W.; Nutley, M.; Clarke, D.J.; Cooper, A.; Walkinshaw, M.D.; Baxter, R.L.; Campopiano, D.J. Structural and functional studies of the biotin protein ligase from Aquifex aeolicus reveal a critical role for a conserved residue in target specificity (2009), J. Mol. Biol., 387, 129-146.
[Wijeratne 2010] Wijeratne, S.S.; Camporeale, G.; Zempleni, J. K12-biotinylated histone H4 is enriched in telomeric repeats from human lung IMR-90 fibroblasts (2010), J. Nutr. Biochem., 21, 310-316.
[Maeda 2010] Maeda, Y.; Yoshino, T.; Matsunaga, T. In vivo biotinylation of bacterial magnetic particles by a truncated form of Escherichia coli biotin ligase and biotin acceptor peptide (2010), Appl. Environ. Microbiol., 76, 5785-5790.
[Daniels 2010] Daniels, K.; Beckett, D. Biochemical properties and biological function of a monofunctional microbial biotin protein ligase (2010), Biochemistry, 49, 5358-5365.
[Delli-Bovi 2010] Delli-Bovi, T.; Spalding, M.; Prigge, S. Overexpression of biotin synthase and biotin ligase is required for efficient generation of sulfur-35 labeled biotin in E. coli (2010), BMC Biotechnol., 10, 73.
[Gupta 2010] Gupta, V.; Gupta, R.; Khare, G.; Salunke, D.; Surolia, A.; Tyagi, A. Structural ordering of disordered ligand-binding loops of biotin protein ligase into active conformations as a consequence of dehydration (2010), PLoS ONE, 5, e9222.
[Purushothaman 2011] Purushothaman, S.; Annamalai, K.; Tyagi, A.; Surolia, A. Diversity in functional organization of class I and class II biotin protein ligase (2011), PLoS ONE, 6, e16850.
[Sueda 2009] Sueda, S.; Tanaka, H.; Yamagishi, M. A biotin-based protein tagging system (2009), Anal. Biochem., 393, 189-195.
[Sueda 2013] Sueda, S.; Shinboku, Y.; Kusaba, T. An SH2 domain-based tyrosine kinase assay using biotin ligase modified with a terbium(III) complex (2013), Anal. Sci., 29, 491-497.
[Li 2006] Li, Y.Q.; Sueda, S.; Kondo, H.; Kawarabayasi, Y. A unique biotin carboxyl carrier protein in archaeon Sulfolobus tokodaii (2006), FEBS Lett., 580, 1536-1540.
[Peters-Wendisch 2012] Peters-Wendisch, P.; Stansen, K.C.; Goetker, S.; Wendisch, V.F. Biotin protein ligase from Corynebacterium glutamicum: role for growth and L: -lysine production (2012), Appl. Microbiol. Biotechnol., 93, 2493-2502.
[Soares da Costa 2012] Soares da Costa, T.P.; Tieu, W.; Yap, M.Y.; Pendini, N.R.; Polyak, S.W.; Sejer Pedersen, D.; Morona, R.; Turnidge, J.D.; Wallace, J.C.; Wilce, M.C.; Booker, G.W.; Abell, A.D. Selective inhibition of biotin protein ligase from Staphylococcus aureus (2012), J. Biol. Chem., 287, 17823-17832.
[Soares da Costa 2014] Soares da Costa, T.P.; Yap, M.Y.; Perugini, M.A.; Wallace, J.C.; Abell, A.D.; Wilce, M.C.; Polyak, S.W.; Booker, G.W. Dual roles of F123 in protein homodimerization and inhibitor binding to biotin protein ligase from Staphylococcus aureus (2014), Mol. Microbiol., 91, 110-120.
[Li 2012] Li, Y.; Sousa, R. Expression and purification of E. coli BirA biotin ligase for in vitro biotinylation (2012), Protein Expr. Purif., 82, 162-167.
[Pendini 2013] Pendini, N.R.; Yap, M.Y.; Traore, D.A.; Polyak, S.W.; Cowieson, N.P.; Abell, A.; Booker, G.W.; Wallace, J.C.; Wilce, J.A.; Wilce, M.C. Structural characterization of Staphylococcus aureus biotin protein ligase and interaction partners: an antibiotic target (2013), Protein Sci., 22, 762-773.
[Chen 2013] Chen, X.; Chou, H.H.; Wurtele, E.S. Holocarboxylase synthetase 1 physically interacts with histone H3 in Arabidopsis (2013), Scientifica, 2013, 983501.
[Miyao 2015] Miyao, H.; Ikeda, Y.; Shiraishi, A.; Kawakami, Y.; Sueda, S. Immobilization of immunoglobulin-G-binding domain of Protein A on a gold surface modified with biotin ligase (2015), Anal. Biochem., 484, 113-121 .
[Tieu 2014] Tieu, W.; Jarrad, A.M.; Paparella, A.S.; Keeling, K.A.; Soares da Costa, T.P.; Wallace, J.C.; Booker, G.W.; Polyak, S.W.; Abell, A.D. Heterocyclic acyl-phosphate bioisostere-based inhibitors of Staphylococcus aureus biotin protein ligase (2014), Bioorg. Med. Chem. Lett., 24, 4689-4693 .
[Lu 2014] Lu, W.; Levy, M.; Kincaid, R.; Ellington, A. Directed evolution of the substrate specificity of biotin ligase (2014), Biotechnol. Bioeng., 111, 1071-1081 .
[Wang 2015] Wang, Z.; Moslehi-Jenabian, S.; Solem, C.; Jensen, P. Increased expression of pyruvate carboxylase and biotin protein ligase increases lysine production in a biotin prototrophic Corynebacterium glutamicum strain (2015), Eng. Life Sci., 15, 73-82 .
[Sam 2015] Sam, J.; Sharmila, J. Molecular docking of benzoxazolone and its derivatives against Staphylococcus aureus biotin protein ligase (2015), Int. J. Pharm. Sci. Rev. Res., 32, 72-76 .
[Bockman 2015] Bockman, M.R.; Kalinda, A.S.; Petrelli, R.; De la Mora-Rey, T.; Tiwari, D.; Liu, F.; Dawadi, S.; Nandakumar, M.; Rhee, K.Y.; Schnappinger, D.; Finzel, B.C.; Aldrich, C.C. Targeting Mycobacterium tuberculosis biotin protein ligase (MtBPL) with nucleoside-based bisubstrate adenylation inhibitors (2015), J. Med. Chem., 58, 7349-7369 .
[Feng 2015] Feng, Y.; Chin, C.; Chakravartty, V.; Gao, R.; Crispell, E.; Weiss, D.; Cronan, J. The atypical occurrence of two biotin protein ligases in Francisella novicida is due to distinct roles in virulence and biotin metabolism (2015), mBio, 6, e00591 .
[Bond 2017] Bond, T.E.H.; Sorenson, A.E.; Schaeffer, P.M. A green fluorescent protein-based assay for high-throughput ligand-binding studies of a mycobacterial biotin protein ligase (2017), Microbiol. Res., 205, 35-39 .
[Henke 2016] Henke, S.K.; Cronan, J.E. The Staphylococcus aureus group II biotin protein ligase BirA is an effective regulator of biotin operon transcription and requires the DNA binding domain for full enzymatic activity (2016), Mol. Microbiol., 102, 417-429 .
[Henke 2014] Henke, S.; Cronan, J. Successful conversion of the Bacillus subtilis BirA group II biotin protein ligase into a group I ligase (2014), PLoS ONE, 9, e96757 .
[Ma 2014] Ma, Q.; Akhter, Y.; Wilmanns, M.; Ehebauer, M.T. Active site conformational changes upon reaction intermediate biotinyl-5-AMP binding in biotin protein ligase from Mycobacterium tuberculosis (2014), Protein Sci., 23, 932-939 .
[Paparella 2017] Paparella, A.; Feng, J.; Blanco-Rodriguez, B.; Feng, Z.; Phetsang, W.; Blaskovich, M.; Cooper, M.; Booker, G.; Polyak, S.; Abell, A. A template guided approach to generating cell permeable inhibitors of Staphylococcus aureus biotin protein ligase (2017), Tetrahedron, 74, 1175-1183 .